Oxyquinoline (USAN)
KEGG drug D05321

Properties:
Formula: C9H7NO
Exact mass: 145.0528
Mol weight: 145.16

Efficacy:
Disinfectant

Classification:
Anatomical Therapeutic Chemical (ATC) classification > A ALIMENTARY TRACT AND METABOLISM > A01 STOMATOLOGICAL PREPARATIONS > A01A STOMATOLOGICAL PREPARATIONS > A01AB Antiinfectives and antiseptics for local oral treatment > A01AB07 Oxyquinoline
Anatomical Therapeutic Chemical (ATC) classification > D DERMATOLOGICALS > D08 ANTISEPTICS AND DISINFECTANTS > D08A ANTISEPTICS AND DISINFECTANTS > D08AH Quinoline derivatives > D08AH03 Oxyquinoline
Anatomical Therapeutic Chemical (ATC) classification > G GENITO URINARY SYSTEM AND SEX HORMONES > G01 GYNECOLOGICAL ANTIINFECTIVES AND ANTISEPTICS > G01A ANTIINFECTIVES AND ANTISEPTICS, EXCL. COMBINATIONS WITH CORTICOSTEROIDS > G01AC Quinoline derivatives > G01AC30 Oxyquinoline
Anatomical Therapeutic Chemical (ATC) classification > R RESPIRATORY SYSTEM > R02 THROAT PREPARATIONS > R02A THROAT PREPARATIONS > R02AA Antiseptics > R02AA14 Oxyquinoline
Risk category of Japanese OTC drugs > Second-class OTC drugs > Inorganic and organic chemicals > Oxyquinoline

Comment:
Quinoline derivative
Same as: C19434
ATC code: A01AB07 D08AH03 G01AC30 R02AA14
Chemical structure group: DG00002

Cross-references:
CAS: 148-24-3
PubChem: 47207016
PDB-CCD: HQY[PDBj]
LigandBox: D05321
NIKKAJI: J2.960B
